Text mining of the figure suggests these Homo sapiens genes: IGF1R, EGFR, SRC, MTOR
Text mining of the figure suggests these Mus musculus genes: Egfr, ras, Src, Mtor

Caption: Schematic model of adaptive primary resistant responses by tumors to anti–IGF-1R monoclonal antibodies (mAbs). IGF/IGF-1R interaction stimulates downstream pathway with tumor progression. Tumors respond to IGF/IGF-1R pathway inhibition with anti–IGF-1R mAb, but mechanisms of primary resistance to the treatment are induced via alternative proliferative and survival signals through IGF/integrin β3 interaction and integrin-Src signaling cascade. Targeting integrin β3 or Src overcomes resistance to anti–IGF-1R mAbs. IGF-1R = insulin-like growth factor 1 receptor.
Paper: Combating Resistance to Anti-IGFR Antibody by Targeting the Integrin β3-Src Pathway. Dong Hoon Shin, et al. J Natl Cancer Inst. 2013 Oct 16;105(20):1558-1570. PMC3797025, F7
Pathway figure: Schematic model of adaptive primary resistant responses by tumors to anti–IGF-1R monoclonal antibodies (mAbs)
